Reaction: (3R)-3-Hydroxytetradecanoyl-[acyl-carrier protein] <-> H2O + trans-Tetradec-2-enoyl-[acp] (SABIO-RK)